CCR1

Organism: Homo sapiens
Source: NetPath / Institute of Bioinformatics

Steps (the source gives no order):

Step 1. Binding
Participants: CCR1, CCL3
Location: extracellular region
Evidence (PubMed): 10202040, 16088077, 7545673, 10660125, 12651617

Step 2. Binding
Participants: CCR1, CCL23
Location: extracellular region
Evidence (PubMed): 9886417, 15927850, 9558365, 10660125

Step 3. Binding
Participants: NFKB1
Location: Nucleus
Evidence (PubMed): 11943214

Step 4. Binding
Participants: NFKB1, RELA
Location: Nucleus
Evidence (PubMed): 11943214

Step 5. Binding
Participants: CCR1, CCL8
Location: extracellular region
Evidence (PubMed): 9115216

Step 6. Binding
Participants: CCR1, CCL16
Location: extracellular region
Evidence (PubMed): 10910894, 11470772

Step 7. Binding
Participants: CCL5, CCR1
Location: extracellular region
Evidence (PubMed): 16088077, 14637022, 15557190, 9289016, 7545673, 12270118, 11116158

Step 8. Binding
Participants: CCR1, STAT3
Location: plasma membrane
Evidence (PubMed): 14674010

Step 9. Binding
Participants: CCR1, CCL15
Location: extracellular region
Evidence (PubMed): 9346309, 14984572

Step 10. Binding
Participants: CCR1, CREB3
Location: cytoplasm
Evidence (PubMed): 15001559

Step 11. Binding
Participants: CCR1, CCL7
Location: extracellular region
Evidence (PubMed): 7545673, 15730850, 8530354

Step 12. Transport
Inputs: CCR1 [plasma membrane]
Outputs: CCR1 [endoplasmic reticulum]
Evidence (PubMed): 16197470

Step 13. Binding
Participants: CCL3L1, CCR1
Location: extracellular region
Evidence (PubMed): 11449371

Step 14. Binding
Participants: CCL14, CCR1
Location: extracellular region
Evidence (PubMed): 11085751, 19553544

Step 15. Transport
Inputs: NFKB1 [cytoplasm]
Outputs: NFKB1 [Nucleus]
Evidence (PubMed): 11943214

Step 16. Binding
Participants: CCR1, JAK1
Location: plasma membrane
Evidence (PubMed): 14674010

Step 17. Binding
Participants: CCR1, STAT1
Location: plasma membrane
Evidence (PubMed): 14674010

Step 18. Binding
Participants: CCR1, CCL26
Location: extracellular region
Evidence (PubMed): 15039444

Step 19. Binding
Participants: CCR1, CCL4
Location: extracellular region
Evidence (PubMed): 16088077, 7594543, 8631787

Step 20. Transport
Inputs: PRKCD [cytoplasm]
Outputs: PRKCD [plasma membrane]
Evidence (PubMed): 12759139, 11943214

Step 21. Binding
Participants: CCR1, GNA14
Location: cytoplasm
Evidence (PubMed): 8626727

Step 22. Phosphorylation
Inputs: PTK2
Outputs: PTK2 {phosphorylated}
Location: cytoplasm

Step 23. Phosphorylation
Inputs: STAT1
Outputs: STAT1 {phosphorylated}
Location: cytoplasm

Step 24. Phosphorylation
Inputs: MAPK9
Outputs: MAPK9 {phosphorylated}
Location: cytoplasm

Step 25. Phosphorylation
Inputs: PTK2B
Outputs: PTK2B {phosphorylated}
Location: cytoplasm

Step 26. Phosphorylation
Inputs: ZAP70
Outputs: ZAP70 {phosphorylated}
Location: cytoplasm

Step 27. Phosphorylation
Inputs: CCR1
Outputs: CCR1 {phosphorylated}
Location: plasma membrane

Step 28. Phosphorylation
Inputs: MAPK8
Outputs: MAPK8 {phosphorylated}
Location: cytoplasm

Step 29. Phosphorylation
Inputs: MAPK1
Outputs: MAPK1 {phosphorylated}
Location: cytoplasm

Step 30. Phosphorylation
Inputs: PXN
Outputs: PXN {phosphorylated}
Location: cytoplasm

Step 31. Phosphorylation
Inputs: SRC
Outputs: SRC {phosphorylated}
Location: cytoplasm

Step 32. Phosphorylation
Inputs: MAPK14
Outputs: MAPK14 {phosphorylated}
Location: cytoplasm

Step 33. Phosphorylation
Inputs: MAPK3
Outputs: MAPK3 {O-phospho-serine at 202, O4'-phospho-tyrosine at 204}
Location: cytoplasm

Members (30): CCL14, CCL15, CCL16, CCL23, CCL26, CCL3, CCL3L1, CCL4, CCL5, CCL7, CCL8, CCR1, CREB3, GNA14, JAK1, MAPK1, MAPK14, MAPK3, MAPK8, MAPK9, NFKB1, PRKCD, PTK2, PTK2B, PXN, RELA, SRC, STAT1, STAT3, ZAP70